Relations of Homo sapiens ASNS in PathBank, through Pathway Commons
Pathway Commons derived these pairs by rule from the database's reactions. Any PMIDs belong to those reactions, and may not test the pair.

ASNS catalyses a step that follows the step catalysed by AARS1; AARS2; ACSS1; ACSS2; AMPD1; APRT; CARS1; EARS2; ENPP1; EPRS1; FARSA; FARSB; FTCD; GARS1; GFPT1; GGT1; GMPS; GOT1 [PMID 2225456, 2564390, 2886907, 6930651, 7460273]; GOT2; GPT; GPT2; HARS1; HARS2; IARS1; KARS1.
ASNS catalyses a step that follows the step catalysed by LARS1; MARS1; NADSYN1; NUDT5; PAICS [PMID 2564390, 2886907]; PDE4D; PFAS; PPAT; PRPS1L1; QARS1; RARS1; RARS2; SARS1; SEPHS2; SLC1A5 [PMID 2564390, 2886907, 8702519, 10698697, 14530974]; TARS1; TAT; TPK1; VARS1; WARS1; WARS2; YARS1.
ASNS catalyses a step that precedes the step catalysed by AK1 [PMID 2564390, 2886907]; AMPD1 [PMID 1400401, 1429593, 2345176, 2564390, 2886907, 9857047]; APRT; ENPP1; EPRS1 [PMID 2564390, 8188258]; FPGS [PMID 1409616, 2564390, 2886907, 8662720, 10777604]; FTCD; GCLC [PMID 2564390, 2886907, 7826375, 9675072, 10515893, 10733484 and 2 more]; GCLM [PMID 2564390, 2886907, 7826375, 9675072, 10515893, 10733484 and 2 more]; GFPT1; GMPS; GOT1 [PMID 2225456, 2564390, 2886907, 3346220, 6930651, 7113743 and 3 more]; GOT2; GPT [PMID 1931970, 2564390, 2886907, 9119391, 11863375]; GPT2 [PMID 2564390, 2886907, 11863375]; NADSYN1; PAICS; PFAS; PPAT; PRPS1L1; QARS1 [PMID 2564390, 8188258]; SEPHS2; TAT.